Loop of Henle cells
Organism: Homo sapiens
Source: PanglaoDB, cell type

Members (53):
- ADAMTS5, AQP1, ARC, ARID5A, ARVCF, CALCRL, CD40, CDH6, CDKN1C, CLCNKA, CLDN10, CLDN16, CLDN19, CLDN8, COX4I2, CXCL1, CYP4B1, DACH1, DEFB1, DKK1, DRAM1, ENC1, FABP4, FGA, GEM, HEY2, IGF1, IRX2, KCNT1, LCN2, LIPG, LRRC66, NEK6, NKAIN4, NRGN, PARVB, PCSK9, PLA2G7, PPP1R1B, PTGS2, RGS5, RNF182, SH3RF2, SLC11A2, SLC12A1, SLC12A3, SLC14A2, SMARCD3, SPSB1, THBS1
- TNNI1, TRPM7, UMOD